KLK8: pathway-derived functional interactions
Reactome functional interaction network. Organism: Homo sapiens.

KLK8 is acted on by [catalysis] KLK5.
KLK8 is acted on by [expression control] ZEB1.